Data on one enzyme class from the literature (BRENDA)
Reaction: L-serine O-sulfate + H2O = pyruvate + NH3 + sulfate

Reaction and mechanism:
- L-serine O-sulfate + H2O = pyruvate + NH3 + sulfate (mechanism); Sus scrofa [Tudball 1972a]

Natural substrates and products:
- Pseudomonas FR posses two distinct L-serine O-sulfate degrading enzymes (A and B); Pseudomonas sp., Pseudomonas sp. FR [Tudball 1976]
- aminoacrylate is an intermediate in the enzyme-catalysed degradation of L-serine O-sulfate; Sus scrofa [Tudball 1972b]
- factors affecting the leavels of th L-serine O-sulfate-degrading system; Rattus norvegicus [Tudball 1974]
- L-serine O-sulfate -> ? (biosynthesis of cysteine derivates); Vigna radiata var. radiata, Pisum sativum, Raphanus sativus, Allium cepa, Brassica rapa subsp. oleifera, Citrullus lanatus subsp. vulgaris, Allium sativum, Mimosa pudica, Leucaena leucocephala, Fagopyrum esculentum [Murakoshi 1977]
- S-methyl-L-cysteine -> ? (growth pattern is similar to that observed with L-serine O-sulfate); Pseudomonas sp. [Tudball 1976]

Substrates and products:
- multi-substrate activity of the enzymes A and B with the enzyme A having a preferential activity for L-isomers and enzyme B for D-isomers; Pseudomonas sp., Pseudomonas sp. FR [Tudball 1976]
- 3-chloro-L-alanine methyl ester -> ?; Sus scrofa [Tudball 1973]
- 3-chloro-L-alanine methyl ester -> ? (3-chloro-L-alanine); Pseudomonas sp., Pseudomonas sp. FR [Tudball 1976]
- 3-cyano-L-alanine -> ?; Pseudomonas sp. [Tudball 1976]
- beta-chloroalanine -> ?; Rattus norvegicus [Tudball 1971a]
- beta-chloroalanine -> ? (beta-chloro-L-alanine); Rattus norvegicus [Thomas 1967]
- beta-ureido-alpha-aminopropionic acid -> ?; Pseudomonas sp. [Tudball 1976]
- D-cystathionine -> ?; Pseudomonas sp. [Tudball 1976]
- D-cysteine -> ?; Pseudomonas sp. [Tudball 1976]
- D-cystine -> ?; Pseudomonas sp. [Tudball 1976]
- D-serine -> ?; Pseudomonas sp. [Tudball 1976]
- D-serine-O-sulfate -> pyruvate + NH3 + SO42-; Pseudomonas sp., Rattus norvegicus [Tudball 1976, Thomas 1967]
- D-serine-O-sulfate -> pyruvate + NH3 + SO42- (activity: 1/40 that towards L-isomer); Rattus norvegicus [Tudball 1971a]
- DL-cysteine -> ?; Pseudomonas sp. [Tudball 1976]
- DL-lanthionine -> ?; Pseudomonas sp. [Tudball 1976]
- L-cystathionine + H2O -> ?; Pseudomonas sp. [Tudball 1976]
- L-cysteine -> ?; Pseudomonas sp. [Tudball 1976]
- L-cystine -> ?; Pseudomonas sp. [Tudball 1976]
- L-serine -> ?; Pseudomonas sp. [Tudball 1976]
- L-serine O-sulfate -> pyruvate + NH3 + sulfate; Sus scrofa, Rattus norvegicus, Pseudomonas sp., Pseudomonas sp. FR [Tudball 1973, Tudball 1972a, Tudball 1971a, Tudball 1976, Tudball 1974, Tudball 1972b, Thomas 1967]
- L-serine O-sulfate -> pyruvate + NH3 + sulfate (optimum activity at a concentration of 0.05 M); Sus scrofa [Tudball 1971b]
- L-serine O-sulfate -> pyruvate + NH3 + sulfate (optimum concentration 188 mM); Leucaena leucocephala [Murakoshi 1977]
- L-serine O-sulfate -> pyruvate + NH3 + sulfate (quite specific); Vigna radiata var. radiata, Pisum sativum, Raphanus sativus, Allium cepa, Brassica rapa subsp. oleifera, Citrullus lanatus subsp. vulgaris, Allium sativum, Mimosa pudica, Leucaena leucocephala, Fagopyrum esculentum [Murakoshi 1977]
- L-seryl-glycine O-sulfate -> ?; Rattus norvegicus [Thomas 1967]
- L-seryl-glycine O-sulfate -> ? (not very efficient substrate); Rattus norvegicus [Tudball 1971a]
- L-seryl-L-alanine O-sulfate -> ?; Rattus norvegicus [Thomas 1967]
- L-seryl-L-alanine O-sulfate -> ? (not very efficient substrate); Rattus norvegicus [Tudball 1971a]
- L-seryl-L-leucine O-sulfate -> ?; Rattus norvegicus [Thomas 1967]
- L-seryl-L-leucine O-sulfate -> ? (not very efficient substrate); Rattus norvegicus [Tudball 1971a]
- L-seryl-L-phenylalanine O-sulfate -> ?; Rattus norvegicus [Thomas 1967]
- L-seryl-L-phenylalanine O-sulfate -> ? (not very efficient substrate); Rattus norvegicus [Tudball 1971a]
- L-seryl-L-valine O-sulfate -> ?; Rattus norvegicus [Thomas 1967]
- L-seryl-L-valine O-sulfate -> ? (not very efficient substrate); Rattus norvegicus [Tudball 1971a]
- L-threonine O-sulfate -> 2-oxobutanoate + NH3 + SO42-; Pseudomonas sp., Pseudomonas sp. FR, Rattus norvegicus [Tudball 1976, Thomas 1967]
- L-threonine O-sulfate -> 2-oxobutanoate + NH3 + SO42- (activity: 1/30 that towards L-serine O-sulfate); Leucaena leucocephala [Murakoshi 1977]
- L-threonine O-sulfate -> 2-oxobutanoate + NH3 + SO42- (weak activity); Rattus norvegicus [Tudball 1971a]
- O-acetyl-L-serine -> ?; Pseudomonas sp. [Tudball 1976]
- O-benzyl DL-serine -> ?; Pseudomonas sp. [Tudball 1976]
- O-benzyl-L-serine -> ?; Pseudomonas sp. [Tudball 1976]
- O-diazoacetyl-L-serine -> ?; Pseudomonas sp. [Tudball 1976]
- O-methyl DL-serine -> ?; Pseudomonas sp. [Tudball 1976]
- O-succinyl-L-serine -> ?; Pseudomonas sp. [Tudball 1976]
- S-benzyl-L-cysteine -> ?; Pseudomonas sp. [Tudball 1976]
- S-carbamoyl-L-cysteine -> ?; Pseudomonas sp. [Tudball 1976]
- S-ethyl-L-cysteine -> ?; Pseudomonas sp. [Tudball 1976]
- S-methyl L-cysteine -> ?; Pseudomonas sp. [Tudball 1976]
- S-sulfo-L-cysteine -> ?; Pseudomonas sp. [Tudball 1976]

Inhibitors (-):
- 3-Cyano-L-alanine (10 mM, 36% inhibition and 20 mM, 50% inhibition); Sus scrofa [Tudball 1973]
- 4-iodoacetamidosalicylic acid (irreversible); Sus scrofa [Tudball 1973]
- 5-aminoisophthallic acid (50 mM, 19% inhibition); Sus scrofa [Tudball 1973]
- 5-bromo-2-furoic acid (10 mM, 50% inhibition); Sus scrofa [Tudball 1973]
- aminomalonic acid (10 mM, 44% inhibition); Sus scrofa [Tudball 1973]
- benzoic acid (34 mM, 63% inhibition); Sus scrofa [Tudball 1973]
- Co2+; Rattus norvegicus [Tudball 1971a]
- cyanide (1.25 mM, complete inhibition); Leucaena leucocephala [Murakoshi 1977]
- D-glycerate sulfate (50 mM, 25% inhibition); Sus scrofa [Tudball 1973]
- D-phospho-L-serine (weak competitive); Leucaena leucocephala [Murakoshi 1977]
- D-serine O-sulfate; Leucaena leucocephala, Rattus norvegicus [Murakoshi 1977, Tudball 1971a]
- D-serine O-sulfate (10 mM: 19% inhibition); Rattus norvegicus [Thomas 1967]
- DL-homocysteic acid (50 mM, 21% inhibition; 50 mM, 23% inhibition); Sus scrofa [Tudball 1973]
- DL-homoserine O-sulfate (10 mM: 11% inhibition); Rattus norvegicus [Thomas 1967]
- DL-homoserine O-sulfate (weak competitive); Rattus norvegicus [Tudball 1971a]
- Fe2+; Rattus norvegicus [Tudball 1971a]
- Hg2+; Rattus norvegicus [Tudball 1971a]
- hydrazine (25 mM, complete inhibition); Leucaena leucocephala [Murakoshi 1977]
- hydrazine hydrochloride (1 mM: 15% inhibition); Rattus norvegicus [Thomas 1967]
- hydroxybutyric acid sulfonate (50 mM, 23% inhibition); Sus scrofa [Tudball 1973]
- hydroxylamine; Rattus norvegicus [Tudball 1971a]
- hydroxylamine (25 mM, complete inhibition); Leucaena leucocephala [Murakoshi 1977]
- Hydroxylamine hydrochloride (0.1 mM: 8% inhibition, 1 mM: 13% inhibiotion); Rattus norvegicus [Thomas 1967]
- iodoacetic acid; Rattus norvegicus [Tudball 1971a]
- iodoacetic acid (0.01 mM: 17% inhibition, 0.1 mM: 76% inhibition, 1 mM: 95% inhibition); Rattus norvegicus [Thomas 1967]
- isophthalic acid (10 mM, 42% inhibition); Sus scrofa [Tudball 1973]
- L-aspartic acid (40 mM, 20% inhibition); Sus scrofa [Tudball 1973]
- L-cysteic acid (50 mM, 25% inhibition); Sus scrofa [Tudball 1973]
- L-cysteine S-sulfate (50 mM, 30% inhibition); Sus scrofa [Tudball 1973]
- L-Glutamic acid (40 mM, 23% inhibition); Sus scrofa [Tudball 1973]
- L-glycerate sulfate (40 mM, 42% inhibition); Sus scrofa [Tudball 1973]
- lactic acid sulfonate (50 mM, 25% inhibition); Sus scrofa [Tudball 1973]
- m-chlorobenzoate (12.5 mM, 85% inhibition); Sus scrofa [Tudball 1973]
- m-Hydroxybenzoate (20 mM, 47% inhibition); Sus scrofa [Tudball 1973]
- m-iodobenzoate (6.0 mM, 90% inhibition); Sus scrofa [Tudball 1973]
- m-toluic acid (25 mM, 59% inhibition); Sus scrofa [Tudball 1973]
- O-acetyl-L-serine (4 mM: 53% inhibition, 10 mM: 96% inhibition; potent non-competitive); Rattus norvegicus [Thomas 1967]
- O-acetyl-L-serine (potent non-competitive); Rattus norvegicus [Tudball 1971a]
- O-phospho-L-serine (5 mM: 44% inhibition, 10 mM: 98% inhibition; potent non-competitive); Rattus norvegicus [Thomas 1967]
- O-phospho-L-serine (potent non-competitive); Rattus norvegicus [Tudball 1971a]
- O-phospho-L-serine (weak non-competitive); Leucaena leucocephala, Sus scrofa [Murakoshi 1977, Tudball 1973]
- p-chloromercuribenzoate (0.01 mM: 18% inhibition, 0.1 mM: 61% inhibition, 1 mM. 94% inhibition); Rattus norvegicus [Thomas 1967]
- p-chloromercuribenzoate (at a concentration of 0.1 mM, partly reversible with 2-mercaptoethanol); Rattus norvegicus [Tudball 1971a]
- Pb2+; Rattus norvegicus [Tudball 1971a]
- PO43- (non-competitive); Sus scrofa [Tudball 1973]
- pyridoxal 5'-phosphate (0.06 mg/l, 25-30% inhibition); Leucaena leucocephala [Murakoshi 1977]
- Rose bengal (non-competitive); Sus scrofa [Tudball 1972a]
- succinic acid (40 mM, 42% inhibition); Sus scrofa [Tudball 1973]
- terephthalic acid (50 mM, 53% inhibition); Sus scrofa [Tudball 1973]
- trimesic acid (50 mM, 19% inhibition); Sus scrofa [Tudball 1973]
- Zn2+; Rattus norvegicus [Tudball 1971a]

KM:
- 0.14 mM for D-serine O-sulfate (enzyme B); Pseudomonas sp. [Tudball 1976]
- 0.17 mM for D-Cystine (enzyme B); Pseudomonas sp. [Tudball 1976]
- 1.1 mM for S-Benzyl-L-cysteine (enzyme A); Pseudomonas sp. [Tudball 1976]
- 1.3 mM for O-benzyl-L-serine (enzyme A); Pseudomonas sp. [Tudball 1976]
- 17.8 mM for S-methyl-L-cysteine (enzyme A); Pseudomonas sp. [Tudball 1976]
- 2 mM for L-cystine (enzyme A); Pseudomonas sp. [Tudball 1976]
- 2 mM for O-benzyl-DL-serine (enzyme B, calculated on the basis of the non-reactivity of the L-isomer); Pseudomonas sp. [Tudball 1976]
- 2.2 mM for D-cystathionine (enzyme B); Pseudomonas sp. [Tudball 1976]
- 2.3 mM for L-serine O-sulfate; Rattus norvegicus [Thomas 1967]
- 20 mM for O-acetyl-L-serine (enzyme A); Pseudomonas sp. [Tudball 1976]
- 23 mM for L-serine O-sulfate; Rattus norvegicus [Tudball 1971a]
- 26 mM for L-serine O-sulfate (alpha enzyme); Sus scrofa [Tudball 1971b]
- 26 mM for L-serine O-sulfate (beta enzyme); Sus scrofa [Tudball 1971b]
- 38 mM for S-ethyl-L-cysteine (enzyme A); Pseudomonas sp. [Tudball 1976]
- 5.4 mM for L-serine O-sulfate (enzyme B); Pseudomonas sp. [Tudball 1976]
- 50 mM for 3-chloro-L-alanine methyl ester; Sus scrofa [Tudball 1973]
- 56 mM for S-methyl-L-cysteine (enzyme B); Pseudomonas sp. [Tudball 1976]
- 7.9 mM for L-serine O-sulfate (enzyme A); Pseudomonas sp. [Tudball 1976]
- 8.3 mM for D-serine (enzyme B); Pseudomonas sp. [Tudball 1976]
- 8.5 mM for L-cystathionine (enzyme B); Pseudomonas sp. [Tudball 1976]
- 9.1 mM for L-cystathionine (enzyme A); Pseudomonas sp. [Tudball 1976]

Specific activity:
- 1.48 µmol/min/mg; Rattus norvegicus [Tudball 1971a, Thomas 1967]

Source tissue:
- bulb; Allium cepa, Allium sativum [Murakoshi 1977]
- liver; Sus scrofa, Rattus norvegicus [Tudball 1973, Tudball 1972a, Tudball 1971a, Tudball 1974, Tudball 1972b, Tudball 1971b, Thomas 1967, Tudball 1970]
- seedling; Vigna radiata var. radiata, Pisum sativum, Raphanus sativus, Brassica rapa subsp. oleifera, Citrullus lanatus subsp. vulgaris, Mimosa pudica, Leucaena leucocephala, Fagopyrum esculentum [Murakoshi 1977]

Molecular weight:
- 50000 Da (gel filtration, beta enzyme); Sus scrofa [Tudball 1971b]
- 52000 Da (gel filtration, alpha enzyme); Sus scrofa [Tudball 1971b]
- 53800 Da (high-speed membrane osmometry, alpha enzyme); Sus scrofa [Tudball 1971b]
- 54500 Da (high-speed membrane osmometry, beta enzyme); Sus scrofa [Tudball 1971b]

pH optimum:
- 7; Sus scrofa [Tudball 1971b]
- 7 (in 0.1 M Tris-HCl); Rattus norvegicus [Tudball 1971a]
- 8.9; Leucaena leucocephala [Murakoshi 1977]

pH range:
- 8.5-10 (about 65% of the maximal activity at pH 8.5 and about 35% of maximal activity at pH 10.0 in Tris-HCl buffer); Leucaena leucocephala [Murakoshi 1977]

Temperature optimum:
- 37 °C (enzyme assay at); Sus scrofa, Rattus norvegicus [Tudball 1971b, Thomas 1967]
- 38 °C (enzyme assay at); Rattus norvegicus [Tudball 1971a]

pH stability:
- 4.5-8 (stable between); Rattus norvegicus [Tudball 1971a]

Thermal stability:
- 50 °C (enzyme B, after 15 min, 30% of the starting activity towards L-serine O-sulfate, 32% towards O-benzyl-DL-serine and 38% towards L-cystathionine. Enzyme A, after 15 min, 71% of the starting activity towards L-serine O-sulfate, 75% towards O-benzyl-DL-serine and 71% towards L-cystathionine); Pseudomonas sp. [Tudball 1976]

Stability:
- complete loss of activity if enzyme-containing solution is frozen and thawed; Sus scrofa [Tudball 1971b]

Storage:
- -20°C, stable for several weeks; Rattus norvegicus [Tudball 1971a, Thomas 1967]
- 0°C, for 25 h, remaining activity of 84%; Leucaena leucocephala [Murakoshi 1977]
- 4°C, 10% loss of activity after 1 week; Sus scrofa [Tudball 1971b]

Oxidation stability:
- photooxidation in the presence of Rose Bengal leads to a rapid inactivation; Sus scrofa [Tudball 1972a]

Purification:
- 2 isoenzymes; Sus scrofa [Tudball 1971b]
- enzyme A; Pseudomonas sp. [Tudball 1976]

Enzyme: EC 4.3.1.10: serine-sulfate ammonia-lyase.
Class: Lyases > Carbon-nitrogen lyases > Ammonia-lyases
Synonyms: ammonia-lyase, serine sulfate, (L-SOS) lyase
Protein:
- Allium cepa, Allium sativum, Brassica rapa subsp. oleifera, Citrullus lanatus subsp. vulgaris, Fagopyrum esculentum, Leucaena leucocephala, Mimosa pudica, Pisum sativum, Raphanus sativus, Vigna radiata var. radiata, Sus scrofa, Rattus norvegicus [Murakoshi 1977, Tudball 1973, Tudball 1972a, Tudball 1971a, Tudball 1972b, Tudball 1971b, Tudball 1970]
- FR; Pseudomonas sp., Pseudomonas sp. FR [Tudball 1976]
- M.R.C. hooded rat; Rattus norvegicus [Tudball 1974]
- male M.R.C. hooded rat; Rattus norvegicus [Thomas 1967]

References:
[Murakoshi 1977] Murakoshi, I.; Sanda, A.; Haginiwa, J. L-Serine O-sulphate lyase, a new enzyme in extracts from higher plants (1977), Chem. Pharm. Bull., 25, 1829-1832.
[Tudball 1973] Tudball, N.; Thomas, P. Studies on the inhibition of the L-serine O-sulphate-degrading system of pig liver and the topography of its active site (1973), Eur. J. Biochem., 40, 25-29.
[Tudball 1972a] Tudball, N.; Thomas, P. The enzyme degradation of L-serine O-sulphate. Mechanism of the reaction (1972), Biochem. J., 128, 41-46.
[Tudball 1971a] Tudball, N.; Thomas, J.H. L-Serine O-sulphate-degrading system of rat liver (1971), Methods Enzymol., 17B, 361-367.
[Tudball 1976] Tudball, N.; O'Neill, J.G. Substrate specificity of the L-serine O-sulphate degrading activities of Pseudomonas FR (1976), Biochim. Biophys. Acta, 429, 616-623.
[Tudball 1974] Tudball, N.; Thomas, P.; Fowler, J.A. Factors affecting the levels of the L-serine O-sulphate-degrading system of rat liver (1974), Biochim. Biophys. Acta, 338, 83-91.
[Tudball 1972b] Tudball, N.; Thomas, P. The enzymic degradation of L-serine O-sulphate by a specific system from pig liver (1972), Biochem. J., 126, 187-191.
[Tudball 1971b] Tudball, N.; Thomas, P.; Bailey-Wood, R. The purification and properties of the L-serine O-sulphate degrading system of pig liver (1971), Biochem. J., 121, 747-752.
[Thomas 1967] Thomas, J.H.; Tudball, N. Studies on the enzymic degradation of L-serine O-sulphate by a rat liver preparation (1967), Biochem. J., 105, 467-472.
[Tudball 1970] Tudball, N.; Thomas, P. Short communications. The enzymic and non-enzymic cleavage of N-terminal L-serine O-sulphate (1970), Biochem. J., 120, 895-897.